Reaction: NAD+ + 2-Hydroxycyclohexane-1-carboxyl-CoA <-> NADH + H+ + 2-Ketocyclohexane-1-carboxyl-CoA (SABIO-RK)